HGS (hepatocyte growth factor-regulated tyrosine kinase substrate)
Homo sapiens, CollecTRI2

Regulator class: other regulator or complex
Content: signed links from curated resources and from text mining of abstracts (ExTRI2); counts in brackets are statements of an increase or a decrease

Activated targets (1):
- HGS (hepatocyte growth factor-regulated tyrosine kinase substrate): GOA
